Reaction: (S)-2,3-epoxysqualene mutase (cyclizing, cucurbitadienol-forming)
KEGG reaction R09688

[Equation]
(S)-2,3-Epoxysqualene <=> Cucurbitadienol

[Compounds]
- (S)-2,3-Epoxysqualene (C01054, C30H50O)
- Cucurbitadienol (C19819, C30H50O)

[Substrate-product pairs]
- (S)-2,3-Epoxysqualene / Cucurbitadienol (RC02603)

[Pathways]
- Sesquiterpenoid and triterpenoid biosynthesis (map00909)
- Biosynthesis of various alkaloids (map00996)
- Biosynthesis of secondary metabolites (map01110)

[Enzymes]
- cucurbitadienol synthase (EC 5.4.99.33)

[Orthologs]
- cucurbitadienol synthase (CPQ, K15812)

[Cross-references]
- RHEA: 31002
